MNXR178985: TRANS-RXNAVI-26732.ce.brachyexp.CPD0-1052_CPD0-1052

Reaction: octyl 2-acetamido-2-deoxy-alpha-D-glucopyranoside (MNXM1107589) [side 1] + H(+) (MNXM1) [side 1] + ADP (MNXM40333) [side 1] + phosphate (MNXM9) [side 1] = octyl 2-acetamido-2-deoxy-alpha-D-glucopyranoside (MNXM1107589) [side 2] + ATP (MNXM3) [side 1] + H2O (WATER) [side 1]
Mass and charge balanced. Transport between compartments.

The same reaction in each source database:
- ModelSEED rxn29765 (TRANS-RXNAVI-26732.ce.brachyexp.CPD0-1052_CPD0-1052): H2O [inside] + ATP [inside] + GlcNAcp-alpha-octyl [outside] = ADP [inside] + Phosphate [inside] + H+ [inside] + GlcNAcp-alpha-octyl [inside]
